ModelSEED biochemistry: EC 2.5.1 (part 1 of 5)

529 reactions.

farnesyl-diphosphate:farnesyl-diphosphate farnesyltransferase (rxn00498): 2 Farnesyldiphosphate => PPi + Presqualene diphosphate. EC 2.5.1.-, 2.5.1.103, 2.5.1.21, 2.5.1.96; KEGG R00702; MetaCyc RXN-12263; BiGG ERG9_1; also called SQS; Squalene synthetase; farnesyl-diphosphate farnesyltransferase; farnesyltransferase
R05269 (rxn03581): 2 GSH + 2,5-Dichlorohydroquinone <=> H+ + Cl- + Oxidized glutathione + Chloroquinol. EC 2.5.1.-; KEGG R05269; Rhea 53012, 53013, 53014, 53015
Farnesyl diphosphate:Isopentenyl diphosphate farnesyl cistransferase (rxn03843): Isopentenyldiphosphate + Farnesyldiphosphate => PPi + trans,trans,cis-Geranylgeranyl diphosphate. EC 2.5.1.-; KEGG R05555; MetaCyc RXN0-5180; Rhea 31279, 31280, 31281, 31282; also called Farnesyl diphosphate:Isopentenyl diphosphate farnesyl transferase
R05612 (rxn03891): Isopentenyldiphosphate + all-trans-Hexaprenyl diphosphate => PPi + all-trans-Heptaprenyl diphosphate. EC 2.5.1.-, 2.5.1.30; KEGG R05612; BiGG HEXTT; also called all-trans-heptaprenyl-diphosphate synthase; trans-hexaprenyltranstransferase
R05613 (rxn03892): Isopentenyldiphosphate + pendp => PPi + all-trans-Hexaprenyl diphosphate. EC 2.5.1.-, 2.5.1.33; KEGG R05613; BiGG PPTT, PPTTm; also called all-trans-hexaprenyl-diphosphate synthase; trans-pentaprenyltranstransferase
all-trans-octaprenyl-diphosphate:4-hydroxybenzoate 3-octaprenyltransferase (rxn03893): 4-Hydroxybenzoate + Farnesylfarnesylgeraniol => PPi + 3-Octaprenyl-4-hydroxybenzoate. EC 2.5.1.-, 2.5.1.39; KEGG R05615; MetaCyc 4OHBENZOATE-OCTAPRENYLTRANSFER-RXN; BiGG HBZOPT; Rhea 27782, 27783, 27784, 27785; also called Hydroxybenzoate octaprenyltransferase; Hydroxybenzoateoctaprenyltransferase
R05616 (rxn03894): 4-Hydroxybenzoate + all-trans-Hexaprenyl diphosphate => PPi + 3-Hexaprenyl-4-hydroxybenzoate. EC 2.5.1.-, 2.5.1.39; KEGG R05616; MetaCyc RXN-9003; Rhea 44556, 44557, 44558, 44559
R06858 (rxn04673): 1-4-Dihydroxy-2-naphthoate + Phytyl diphosphate => CO2 + PPi + H+ + Demethylphylloquinone. EC 2.5.1.-; KEGG R06858; not balanced as written (CI:2)
(E)-octaprenyl-diphosphate:isopentenyl-diphosphate octaprenyltranstransferase (rxn05028): Isopentenyldiphosphate + Farnesylfarnesylgeraniol => PPi + Solanesyl diphosphate. EC 2.5.1.-, 2.5.1.84, 2.5.1.85; KEGG R07267; also called (E)-octaprenyl-diphosphate:isopentenyl-diphosphate; octaprenyltranstransferase
di-trans,poly-cis-decaprenyl-diphosphate:isopentenyl-diphosphate undecaprenylcistransferase (rxn05030): Isopentenyldiphosphate + all trans Decaprenyl diphosphate => PPi + Bactoprenyl diphosphate. EC 2.5.1.-, 2.5.1.31; KEGG R07269; also called Di-trans-poly-cis-decaprenylcistransferase; di-trans,poly-cis-decaprenyl-diphosphate:isopentenyl-diphosphate; undecaprenylcistransferase
protoheme IX farnesyltransferase (rxn05120): H2O + Heme + Farnesyldiphosphate <=> PPi + hemeO. EC 2.5.1.-; KEGG R07411; MetaCyc HEMEOSYN-RXN; BiGG HEMEOS, HEMEOSm; also called Heme O synthase; heme o biosynthesis
O4-succinyl-L-homoserine:hydrogen sulfide S-(3-amino-3-carboxypropyl)transferase (rxn05957): H2S + O-Succinyl-L-homoserine => Succinate + Homocysteine. EC 2.5.1.-, 2.5.1.48; KEGG R01288; MetaCyc RXN-9384; BiGG SHSL2, SHSL2r; Rhea 27826, 27827, 27828, 27829; also called O-succinyl-L-homoserine succinate-lyase (adding hydrogen sulfide); O-succinylhomoserine lyase (H2S); O-succinylhomoserinelyase-H2S; O4-succinyl-L-homoserine:hydrogen sulfide
R05267 (rxn06893): H+ + Cl- + Oxidized glutathione + Quinol <=> 2 GSH + Chloroquinol. EC 2.5.1.-; KEGG R05267; MetaCyc RXN-12506; Rhea 53016, 53017, 53018, 53019
geranylgeranyl transferase type II beta subunit, putative / RAB geranylgeranyltransferase beta subunit, putative (rxn06932): H+ + Isopentenyldiphosphate + trans,trans,cis-Geranylgeranyl diphosphate <=> PPi + Dehydrodolichol diphosphate. EC 2.5.1.-; also called Geranylgeranyl diphosphate:Isopentenyl diphosphate geranylgeranyl; transferase
phytyl-diphosphate:homogentisate phytyltransferase (decarboxylating) (rxn07331): H+ + Homogentisate + Phytyl diphosphate => CO2 + PPi + 2-Methyl-6-phytylquinol. EC 2.5.1.-, 2.5.1.115; KEGG R07500; MetaCyc RXN-2541; Rhea 37975, 37976, 37977, 37978
rxn07467 (rxn07467): Dehydrosqualene => Farnesyldiphosphate. EC 2.5.1.-; not balanced as written (MI:C:15/H:23/O:-7/P:-2|CI:3)
geranylgeranyl-diphosphate:geranylgeranyl-diphosphate geranylgeranyltransferase (rxn07706): Phytoene => Geranylgeranyl diphosphate. EC 2.5.1.-, 2.5.1.32; KEGG R07916; MetaCyc RXN1F-144; also called 15-trans-phytoene synthase; PSY (PHYTOENE SYNTHASE); geranylgeranyl-diphosphate geranylgeranyltransferase; not balanced as written (MI:C:20/H:31/O:-7/P:-2|CI:3)
R08003 (rxn07793): DMAPP + Isosalipurpol => PPi + Desmethylxanthohumol. EC 2.5.1.-; KEGG R08003; MetaCyc RXN-7820; Rhea 51876, 51877, 51878, 51879; also called Aromatic Prenyltransferase
2-Isopentenyl-diphosphate:ATP delta2-isopentenyltransferase (rxn07841): ATP + H+ + DMAPP => PPi + Isopentenyl-ATP. EC 2.5.1.-, 2.5.1.112; KEGG R08051; MetaCyc RXN-4303; Rhea 36331, 36332, 36333, 36334; also called dimethylallyl-diphosphate:ATP dimethylallyltransferase
2-Isopentenyl-diphosphate:ADP delta2-isopentenyltransferase (rxn07842): ADP + H+ + DMAPP => PPi + Isopentenyl-ADP. EC 2.5.1.-, 2.5.1.112; KEGG R08052; MetaCyc RXN-4305; Rhea 36327, 36328, 36329, 36330; also called dimethylallyl-diphosphate:ADP dimethylallyltransferase
Heme O synthase, mitochondrial (rxn08707): H2O + Heme + Farnesyldiphosphate <=> PPi + hemeO. EC 2.5.1.-; KEGG R07411; MetaCyc HEMEOSYN-RXN; BiGG HEMEOS, HEMEOSm; also called Heme O synthase; heme o biosynthesis; protoheme IX farnesyltransferase; protoheme ix farnesyltransferase; obsolete duplicate of rxn05120, rxn13932, rxn13942, rxn19887, rxn30695, rxn38143
Polyisopentenylpyrolinate:4-hydroxybenzoate nonaprenyltransferase (rxn11643): 4-Hydroxybenzoate + Polyprenyl diphosphate <=> PPi + H+ + 4-Hydroxy-3-polyprenylbenzoate. EC 2.5.1.-, 2.5.1.39; KEGG R05000
R05611 (rxn12008): Isopentenyldiphosphate + all-trans-Heptaprenyl diphosphate => PPi + Farnesylfarnesylgeraniol. EC 2.5.1.-; KEGG R05611; BiGG HEPTT; also called trans-heptaprenyltranstransferase
Heme O synthase (rxn13932): H2O + Heme + Farnesyldiphosphate <=> PPi + hemeO. EC 2.5.1.-; KEGG R07411; MetaCyc HEMEOSYN-RXN; BiGG HEMEOS, HEMEOSm; also called heme o biosynthesis; protoheme IX farnesyltransferase; protoheme ix farnesyltransferase; obsolete duplicate of rxn05120, rxn08707, rxn13942, rxn19887, rxn30695, rxn38143
Heme O synthase (rxn13942): H2O + Heme + Farnesyldiphosphate <=> PPi + hemeO. EC 2.5.1.-; KEGG R07411; MetaCyc HEMEOSYN-RXN; BiGG HEMEOS, HEMEOSm; also called heme o biosynthesis; protoheme IX farnesyltransferase; protoheme ix farnesyltransferase; obsolete duplicate of rxn05120, rxn08707, rxn13932, rxn19887, rxn30695, rxn38143
ditrans,hexacis-nonaprenyl-diphosphate:isopentenyl-diphosphate nonaprenylcistransferase (rxn13957): Isopentenyldiphosphate + ditrans,hexacis-Nonaprenyl diphosphate => PPi + all trans Decaprenyl diphosphate. EC 2.5.1.-, 2.5.1.31; KEGG R08753; also called ditrans,hexacis-nonaprenyl-diphosphate:isopentenyl-diphosphate; ditrans,hexacis-nonaprenyl-diphosphate:isopentenyl-diphosphatenonaprenylcistransferase
N-hydroxyl-tryptamine oxidoreductase (rxn14001): N-Hydroxyl-tryptamine <=> 2 H+ + 3-Indoleacetaldoxime. EC 2.5.1.-; KEGG R08605; MetaCyc RXN-1406; not balanced as written (CI:2)
ditrans,pentacis-octaprenyl-diphosphate:isopentenyl-diphosphate octaprenylcistransferase (rxn14011): Isopentenyldiphosphate + ditrans,pentacis-Octaprenyl diphosphate => PPi + ditrans,hexacis-Nonaprenyl diphosphate. EC 2.5.1.-, 2.5.1.31; KEGG R08752; also called ditrans,pentacis-octaprenyl-diphosphate:isopentenyl-diphosphate; ditrans,pentacis-octaprenyl-diphosphate:isopentenyl-diphosphateoctaprenylcistransferase
(E)-nonaprenyl-diphosphate:isopentenyl-diphosphate nonaprenyltranstransferase (rxn14012): Isopentenyldiphosphate + Solanesyl diphosphate => PPi + all trans Decaprenyl diphosphate. EC 2.5.1.-; KEGG R08747; also called (E)-nonaprenyl-diphosphate:isopentenyl-diphosphatenonaprenyltranstransferase; all-trans-nonaprenyl-diphosphate:isopentenyl-diphosphate nonaprenyltranstransferase; all-trans-nonaprenyl-diphosphate:isopentenyl-diphosphatenonaprenyltranstransferase
ditrans,tetracis-heptaprenyl-diphosphate:isopentenyl-diphosphate heptaprenylcistransferase (rxn14040): Isopentenyldiphosphate + ditrans,tetracis-Heptaprenyl diphosphate => PPi + ditrans,pentacis-Octaprenyl diphosphate. EC 2.5.1.-, 2.5.1.31; KEGG R08751; also called ditrans,tetracis-heptaprenyl-diphosphate:isopentenyl-diphosphate; ditrans,tetracis-heptaprenyl-diphosphate:isopentenyl-diphosphateheptaprenylcistransferase
trans,trans,cis-geranylgeranyl-diphosphate:isopentenyl-diphosphate geranylgeranylcistransferase (rxn14061): Isopentenyldiphosphate + trans,trans,cis-Geranylgeranyl diphosphate => PPi + ditrans,dicis-Pentaprenyl diphosphate. EC 2.5.1.-, 2.5.1.31; KEGG R08748; also called geranylneryl-diphosphate:isopentenyl-diphosphate geranylnerylcistransferase; geranylneryl-diphosphate:isopentenyl-diphosphategeranylnerylcistransferase; trans,trans,cis-geranylgeranyl-diphosphate:isopentenyl-diphosphate; trans,trans,cis-geranylgeranyl-diphosphate:isopentenyl-diphosphategeranylgeranylcistransferase
all-trans-nonaprenyl-diphosphate:homogentisate nonaprenyltransferase (decarboxylating) (rxn14085): H+ + Homogentisate + Solanesyl diphosphate => CO2 + PPi + 2-Methyl-6-solanyl-1,4-benzoquinol. EC 2.5.1.-, 2.5.1.117; KEGG R08782; MetaCyc RXN-2761; Rhea 37995, 37996, 37997, 37998; also called all-trans-nonaprenyl-diphosphate:homogentisate nonaprenyltransferase(decarboxylating)
ditrans,dicis-pentaprenyl-diphosphate:isopentenyl-diphosphate pentaprenylcistransferase (rxn14333): Isopentenyldiphosphate + ditrans,dicis-Pentaprenyl diphosphate => PPi + ditrans,tricis-Hexaprenyl diphosphate. EC 2.5.1.-, 2.5.1.31; KEGG R08749; also called ditrans,dicis-pentaprenyl-diphosphate:isopentenyl-diphosphate; ditrans,dicis-pentaprenyl-diphosphate:isopentenyl-diphosphatepentaprenylcistransferase
ditrans,tricis-hexaprenyl-diphosphate:isopentenyl-diphosphate hexaprenylcistransferase (rxn14334): Isopentenyldiphosphate + ditrans,tricis-Hexaprenyl diphosphate => PPi + ditrans,tetracis-Heptaprenyl diphosphate. EC 2.5.1.-, 2.5.1.31; KEGG R08750; also called ditrans,tricis-hexaprenyl-diphosphate:isopentenyl-diphosphate; ditrans,tricis-hexaprenyl-diphosphate:isopentenyl-diphosphatehexaprenylcistransferase
O-phosphorylhomoserine:selenocysteine Se-(3-amino-3-carboxypropyl)transferase (rxn15500): O-Phospho-L-homoserine + Selenocysteine <=> Phosphate + Selenocystathionine. EC 2.5.1.-, 2.5.1.48; KEGG R04944; MetaCyc RXN-12728; also called O-phosphorylhomoserine phosphate-lyase (adding selenocysteine)
R08609 (rxn15765): indol => Indoleacetate. EC 2.5.1.-; KEGG R08609; not balanced as written (MI:C:2/H:1/O:2|CI:-1)
trans,trans-farnesyl-diphosphate:bacteriochlorophyllide-c farnesyltransferase (rxn15934): H+ + Farnesyldiphosphate + Bacteriochlorophyllide c <=> PPi + Bacteriochlorophyll c. EC 2.5.1.-; KEGG R09064
trans,trans-farnesyl-diphosphate:bacteriochlorophyllide-d farnesyltransferase (rxn15935): H+ + Farnesyldiphosphate + Bacteriochlorophyllide d <=> PPi + Bacteriochlorophyll d. EC 2.5.1.-; KEGG R09065
chlorophyllide-b:phytyl-diphosphate phytyltransferase (rxn15937): H+ + Phytyl diphosphate + Chlorophyllide b <=> PPi + Chlorophyll b. EC 2.5.1.-, 2.5.1.62; KEGG R09067; MetaCyc RXN-7674
rubber allyltransferase (rxn17638): Isopentenyldiphosphate => PPi. EC 2.5.1.-, 2.5.1.20; MetaCyc UPPSYN-RXN; also called cis-prenyl transferase; isopentenyl pyrophosphate cis-1,4-polyisoprenyl transferase; polycis-polyprenyl-diphosphate:isopentenyl-diphosphate polyprenylcistransferase; rubber cis-polyprenylcistransferase; not balanced as written (MI:C:-5/H:-8)
4OHBENZOATE-OCTAPRENYLTRANSFER-RXN.p (rxn18965): 4-Hydroxybenzoate + Farnesylfarnesylgeraniol => PPi + 3-Octaprenyl-4-hydroxybenzoate. EC 2.5.1.-, 2.5.1.39; KEGG R05615; MetaCyc 4OHBENZOATE-OCTAPRENYLTRANSFER-RXN; BiGG HBZOPT; Rhea 27782, 27783, 27784, 27785; also called Hydroxybenzoate octaprenyltransferase; Hydroxybenzoateoctaprenyltransferase; all-trans-octaprenyl-diphosphate:4-hydroxybenzoate 3-octaprenyltransferase; obsolete duplicate of rxn03893, rxn35679
CYSPH-RXN.c (rxn19343): L-Cysteine + O-Phospho-L-homoserine => Phosphate + L-Cystathionine. EC 2.5.1.-; MetaCyc CYSPH-RXN
CYSPH-RXN.d (rxn19344): L-Cysteine + O-Phospho-L-homoserine => Phosphate + L-Cystathionine. EC 2.5.1.-; MetaCyc CYSPH-RXN; obsolete duplicate of rxn19343
heme o biosynthesis (rxn19887): H2O + Heme + Farnesyldiphosphate <=> PPi + hemeO. EC 2.5.1.-; KEGG R07411; MetaCyc HEMEOSYN-RXN; BiGG HEMEOS, HEMEOSm; also called Heme O synthase; protoheme IX farnesyltransferase; protoheme ix farnesyltransferase; obsolete duplicate of rxn05120, rxn08707, rxn13932, rxn13942, rxn30695, rxn38143
RXN-10623.c (rxn20985): H+ + Farnesylfarnesylgeraniol + 1,4-Dihydroxy-6-naphthoate => CO2 + PPi + 2-Demethylmenaquinol 8. EC 2.5.1.-; MetaCyc RXN-10623; Rhea 33091, 33092, 33093, 33094
RXN-11018.c (rxn21316): Isopentenyldiphosphate + (2Z,6Z,10E)-tetraprenyl diphosphate => PPi + (2Z,6Z,10Z,14E)-pentaprenyl diphosphate. EC 2.5.1.-; MetaCyc RXN-11018
RXN-11019.c (rxn21317): Isopentenyldiphosphate + (2Z,6Z,10Z,14E)-pentaprenyl diphosphate => PPi + (2Z,6Z,10Z,14Z,18E)-hexaprenyl diphosphate. EC 2.5.1.-; MetaCyc RXN-11019
RXN-11020.c (rxn21318): Isopentenyldiphosphate + (2Z,6Z,10Z,14Z,18E)-hexaprenyl diphosphate => PPi + (2Z,6Z,10Z,14Z,18Z,22E)-heptaprenyl diphosphate. EC 2.5.1.-; MetaCyc RXN-11020
RXN-11021.c (rxn21319): Isopentenyldiphosphate + (2Z,6Z,10Z,14Z,18Z,22E)-heptaprenyl diphosphate => PPi + (2Z,6Z,10Z,14Z,18Z,22Z,26E)-octaprenyl diphosphate. EC 2.5.1.-; MetaCyc RXN-11021
galactose-6-sulfurylase (rxn21398): nu-Carrageenan <=> 2 Sulfate + 2 H+ + iota-Carrageenan. EC 2.5.1.-; MetaCyc RXN-11096
RXN-11458.c (rxn21842): 3 Isopentenyldiphosphate + Geranylgeranyl diphosphate => 3 PPi + all-trans-Heptaprenyl diphosphate. EC 2.5.1.-; MetaCyc RXN-11458; Rhea 33215, 33216, 33217, 33218
RXN-12001.c (rxn22304): apo-4'-lycopenoate => Neurosporaxanthin. EC 2.5.1.-; MetaCyc RXN-12001
presqualene diphosphate (rxn22724): 2 Farnesyldiphosphate => PPi + Presqualene diphosphate. EC 2.5.1.-, 2.5.1.103, 2.5.1.21, 2.5.1.96; KEGG R00702; MetaCyc RXN-12263; BiGG ERG9_1; also called Farnesyl-diphosphate:farnesyl-diphosphate farnesyltransferase; SQS; Squalene synthetase; farnesyl-diphosphate farnesyltransferase; obsolete duplicate of rxn00498, rxn37933
RXN-12324.c (rxn22778): Phosphoenolpyruvate + D-Man-beta-(1->4)-GlcA-beta-(1->2)-D-Man-alpha-(1->3)-D-Glc-beta-(1->4)-D-Glc-alpha-1-diphospho-ditrans,octacis-undecaprenol => Phosphate + 4,6-CH3(COO-)C-D-Man-beta-(1->4)-GlcA-beta-(1->2)-D-Man-alpha-(1->3)-D-Glc-beta-(1->4)-D-Glc-alpha-1-diphospho-ditrans,octacis-undecaprenol. EC 2.5.1.-; MetaCyc RXN-12324
agmatine aminopropyltransferase (rxn22960): Agmatine + S-Adenosylmethioninamine <=> H+ + 5-Methylthioadenosine + N1-aminopropylagmatine. EC 2.5.1.-, 2.5.1.104; KEGG R10338; MetaCyc RXN-12514; Rhea 36487, 36488, 36489, 36490; also called S-adenosyl 3-(methylthio)propylamine:agmatine 3-aminopropyltransferase
RXN-12728.c (rxn23134): O-Phospho-L-homoserine + Selenocysteine <=> Phosphate + Selenocystathionine. EC 2.5.1.-, 2.5.1.48; KEGG R04944; MetaCyc RXN-12728; also called O-phosphorylhomoserine phosphate-lyase (adding selenocysteine); obsolete duplicate of rxn15500, rxn23135
RXN-12728.d (rxn23135): O-Phospho-L-homoserine + Selenocysteine <=> Phosphate + Selenocystathionine. EC 2.5.1.-, 2.5.1.48; KEGG R04944; MetaCyc RXN-12728; also called O-phosphorylhomoserine phosphate-lyase (adding selenocysteine); obsolete duplicate of rxn15500, rxn23134
RXN-2541.d (rxn23796): H+ + Homogentisate + Phytyl diphosphate => CO2 + PPi + 2-Methyl-6-phytylquinol. EC 2.5.1.-, 2.5.1.115; KEGG R07500; MetaCyc RXN-2541; Rhea 37975, 37976, 37977, 37978; also called phytyl-diphosphate:homogentisate phytyltransferase (decarboxylating); obsolete duplicate of rxn07331
RXN-2761.d (rxn23804): H+ + Homogentisate + Solanesyl diphosphate => CO2 + PPi + 2-Methyl-6-solanyl-1,4-benzoquinol. EC 2.5.1.-, 2.5.1.117; KEGG R08782; MetaCyc RXN-2761; Rhea 37995, 37996, 37997, 37998; also called all-trans-nonaprenyl-diphosphate:homogentisate nonaprenyltransferase (decarboxylating); all-trans-nonaprenyl-diphosphate:homogentisate nonaprenyltransferase(decarboxylating); obsolete duplicate of rxn14085
RXN-4305.m (rxn23921): ADP + H+ + DMAPP => PPi + Isopentenyl-ADP. EC 2.5.1.-, 2.5.1.112; KEGG R08052; MetaCyc RXN-4305; Rhea 36327, 36328, 36329, 36330; also called 2-Isopentenyl-diphosphate:ADP delta2-isopentenyltransferase; dimethylallyl-diphosphate:ADP dimethylallyltransferase; obsolete duplicate of rxn07842, rxn28287
RXN-7142.c (rxn24248): DMAPP + 2'-Hydroxygenistein => PPi + H+ + Luteone. EC 2.5.1.-, 2.5.1.1; MetaCyc RXN-7142
RXN-7143.c (rxn24249): DMAPP + Genistein => PPi + H+ + Wighteone. EC 2.5.1.-, 2.5.1.1; MetaCyc RXN-7143
RXN-7568.c (rxn24310): H+ + 1-4-Dihydroxy-2-naphthoate + Phytyl diphosphate => CO2 + PPi + 3-phytyl-1,4-naphtoquinol. EC 2.5.1.-; MetaCyc RXN-7568
RXN-7568.d (rxn24311): H+ + 1-4-Dihydroxy-2-naphthoate + Phytyl diphosphate => CO2 + PPi + 3-phytyl-1,4-naphtoquinol. EC 2.5.1.-; MetaCyc RXN-7568; obsolete duplicate of rxn24310
RXN-7663.c (rxn24357): H+ + Geranylgeranyl diphosphate + Chlorophyllide <=> PPi + GG-chl a. EC 2.5.1.-; MetaCyc RXN-7663
RXN-7673.c (rxn24366): H+ + Geranylgeranyl diphosphate + Chlorophyllide b <=> PPi + geranylgeranyl-chlorophyll b. EC 2.5.1.-; MetaCyc RXN-7673
RXN-7779.c (rxn24436): DMAPP + 2'-Hydroxygenistein => PPi + Licoisoflavone A. EC 2.5.1.-, 2.5.1.1; MetaCyc RXN-7779
RXN-7780.c (rxn24437): DMAPP + Genistein => PPi + 3'-prenyl-5,7,4'-trihydroxyisoflavone. EC 2.5.1.-, 2.5.1.1; MetaCyc RXN-7780
RXN-7781.c (rxn24438): DMAPP + Genistein => PPi + 8-prenyl-5,7,4'-trihydroxyisoflavone. EC 2.5.1.-, 2.5.1.1; MetaCyc RXN-7781
RXN-7810.c (rxn24457): DMAPP + 4-prenylphlorisovalerophenone => PPi + deoxyhumulone. EC 2.5.1.-, 2.5.1.137; MetaCyc RXN-7810; Rhea 51784, 51785, 51786, 51787
RXN-7811.c (rxn24458): DMAPP + 3-Methyl-1-(2,4,6-trihydroxyphenyl)butan-1-one => PPi + 4-prenylphlorisovalerophenone. EC 2.5.1.-; MetaCyc RXN-7811; Rhea 51764, 51765, 51766, 51767
RXN-7812.c (rxn24459): DMAPP + Phlorisobutyrophenone => PPi + 4-prenylphlorisobutyrophenone. EC 2.5.1.-; MetaCyc RXN-7812; Rhea 51772, 51773, 51774, 51775
RXN-7813.c (rxn24460): DMAPP + 4-prenylphlorisobutyrophenone => PPi + deoxycohumulone. EC 2.5.1.-; MetaCyc RXN-7813; Rhea 51776, 51777, 51778, 51779
RXN-7853.c (rxn24478): Geranyldiphosphate + 2,4-dihydroxy-6-pentylbenzoic acid => PPi + CBGA. EC 2.5.1.-, 2.5.1.102; KEGG R10176; MetaCyc RXN-7853; Rhea 34127, 34128, 34129, 34130; also called geranyl-diphosphate:olivetolate geranyltransferase
RXN-7860.c (rxn24485): Neryl diphosphate + 2,4-dihydroxy-6-pentylbenzoic acid => PPi + CBNRA. EC 2.5.1.-; MetaCyc RXN-7860; Rhea 34131, 34132, 34133, 34134
RXN-8382.c (rxn24875): DMAPP + Umbelliferone => PPi + Demethylsuberosin. EC 2.5.1.-; MetaCyc RXN-8382; Rhea 51868, 51869, 51870, 51871
RXN-8382.r (rxn24876): DMAPP + Umbelliferone => PPi + Demethylsuberosin. EC 2.5.1.-; MetaCyc RXN-8382; Rhea 51868, 51869, 51870, 51871; obsolete duplicate of rxn24875
(1R,6R)-1,2,5,5a,6,7-hexahydrophenazine-1,6-dicarboxylate synthase (rxn25317): 2 (1R,6S)-6-Amino-5-oxocyclohex-2-ene-1-carboxylate => 2 H2O + 2 H+ + (1R,6R)-1,2,5,5a,6,7-hexahydrophenazine-1,6-dicarboxylate. EC 2.5.1.-; MetaCyc RXN-9034
Trans-decaprenyltranstransferase (rxn25383): 8 Isopentenyldiphosphate + Farnesyldiphosphate => 8 PPi + all-trans-undecaprenyl diphosphate. EC 2.5.1.-, 2.5.1.M1; MetaCyc RXN-9138
trans-undecaprenyltranstransferase (rxn25384): 9 Isopentenyldiphosphate + Farnesyldiphosphate => 9 PPi + all-trans-dodecaprenyl diphosphate. EC 2.5.1.-; MetaCyc RXN-9139
Trans-dodecaprenyltranstransferase (rxn25521): 10 Isopentenyldiphosphate + Farnesyldiphosphate => 10 PPi + all-trans-tridecaprenyl diphosphate. EC 2.5.1.-; MetaCyc RXN-9364
OPPSYN-RXN.d (rxn28047): Isopentenyldiphosphate => PPi. EC 2.5.1.-, 2.5.1.20; MetaCyc UPPSYN-RXN; also called cis-prenyl transferase; isopentenyl pyrophosphate cis-1,4-polyisoprenyl transferase; polycis-polyprenyl-diphosphate:isopentenyl-diphosphate polyprenylcistransferase; rubber allyltransferase; not balanced as written (MI:C:-5/H:-8); obsolete duplicate of rxn17638, rxn28049
OPPSYN-RXN.r (rxn28049): Isopentenyldiphosphate => PPi. EC 2.5.1.-, 2.5.1.20; MetaCyc UPPSYN-RXN; also called cis-prenyl transferase; isopentenyl pyrophosphate cis-1,4-polyisoprenyl transferase; polycis-polyprenyl-diphosphate:isopentenyl-diphosphate polyprenylcistransferase; rubber allyltransferase; not balanced as written (MI:C:-5/H:-8); obsolete duplicate of rxn17638, rxn28047
RXN-4303.d (rxn28285): ATP + H+ + DMAPP => PPi + Isopentenyl-ATP. EC 2.5.1.-, 2.5.1.112; KEGG R08051; MetaCyc RXN-4303; Rhea 36331, 36332, 36333, 36334; also called 2-Isopentenyl-diphosphate:ATP delta2-isopentenyltransferase; dimethylallyl-diphosphate:ATP dimethylallyltransferase; obsolete duplicate of rxn07841, rxn28286
RXN-4303.m (rxn28286): ATP + H+ + DMAPP => PPi + Isopentenyl-ATP. EC 2.5.1.-, 2.5.1.112; KEGG R08051; MetaCyc RXN-4303; Rhea 36331, 36332, 36333, 36334; also called 2-Isopentenyl-diphosphate:ATP delta2-isopentenyltransferase; dimethylallyl-diphosphate:ATP dimethylallyltransferase; obsolete duplicate of rxn07841, rxn28285
RXN-4305.d (rxn28287): ADP + H+ + DMAPP => PPi + Isopentenyl-ADP. EC 2.5.1.-, 2.5.1.112; KEGG R08052; MetaCyc RXN-4305; Rhea 36327, 36328, 36329, 36330; also called 2-Isopentenyl-diphosphate:ADP delta2-isopentenyltransferase; dimethylallyl-diphosphate:ADP dimethylallyltransferase; obsolete duplicate of rxn07842, rxn23921
RXN-7142.d (rxn28334): DMAPP + 2'-Hydroxygenistein => PPi + H+ + Luteone. EC 2.5.1.-, 2.5.1.1; MetaCyc RXN-7142; obsolete duplicate of rxn24248
RXN-7143.d (rxn28335): DMAPP + Genistein => PPi + H+ + Wighteone. EC 2.5.1.-, 2.5.1.1; MetaCyc RXN-7143; obsolete duplicate of rxn24249
RXN-7663.d (rxn28347): H+ + Geranylgeranyl diphosphate + Chlorophyllide <=> PPi + GG-chl a. EC 2.5.1.-; MetaCyc RXN-7663; obsolete duplicate of rxn24357, rxn38420
RXN-7673.d (rxn28349): H+ + Geranylgeranyl diphosphate + Chlorophyllide b <=> PPi + geranylgeranyl-chlorophyll b. EC 2.5.1.-; MetaCyc RXN-7673; obsolete duplicate of rxn24366
RXN-7674.d (rxn28350): H+ + Phytyl diphosphate + Chlorophyllide b <=> PPi + Chlorophyll b. EC 2.5.1.-, 2.5.1.62; KEGG R09067; MetaCyc RXN-7674; also called chlorophyllide-b:phytyl-diphosphate phytyltransferase; obsolete duplicate of rxn15937
RXN-7779.d (rxn28366): DMAPP + 2'-Hydroxygenistein => PPi + Licoisoflavone A. EC 2.5.1.-, 2.5.1.1; MetaCyc RXN-7779; obsolete duplicate of rxn24436
RXN-7780.d (rxn28367): DMAPP + Genistein => PPi + 3'-prenyl-5,7,4'-trihydroxyisoflavone. EC 2.5.1.-, 2.5.1.1; MetaCyc RXN-7780; obsolete duplicate of rxn24437
RXN-7781.d (rxn28368): DMAPP + Genistein => PPi + 8-prenyl-5,7,4'-trihydroxyisoflavone. EC 2.5.1.-, 2.5.1.1; MetaCyc RXN-7781; obsolete duplicate of rxn24438
RXN0-6442.c (rxn28744): ATP + 2,3-Dihydroxybenzoate + ENTB-CPLX <=> PPi + AMP + CPLX0-7849. EC 2.5.1.-; not balanced as written (CPDFORMERROR)
RXNQT-4158.c (rxn28907): H+ + 4-Hydroxybenzoate + Solanesyl diphosphate <=> PPi + 3-nonaprenyl-4-hydroxybenzoate. EC 2.5.1.-
trans-pentaprenyltranstransferase, mitochondrial (rxn30423): Isopentenyldiphosphate + pendp => PPi + all-trans-Hexaprenyl diphosphate. EC 2.5.1.-, 2.5.1.33; KEGG R05613; BiGG PPTT, PPTTm; also called all-trans-hexaprenyl-diphosphate synthase; trans-pentaprenyltranstransferase; obsolete duplicate of rxn03892, rxn33038, rxn33040
HEMEOSYN-RXN (rxn30695): H2O + Heme + Farnesyldiphosphate <=> PPi + hemeO. EC 2.5.1.-; KEGG R07411; MetaCyc HEMEOSYN-RXN; BiGG HEMEOS, HEMEOSm; also called Heme O synthase; heme o biosynthesis; protoheme IX farnesyltransferase; protoheme ix farnesyltransferase; obsolete duplicate of rxn05120, rxn08707, rxn13932, rxn13942, rxn19887, rxn38143
COX10 (CYTOCHROME C OXIDASE 10); prenyltransferase (rxn31334): hemeO => Heme. EC 2.5.1.-; also called COX10 (CYTOCHROME C OXIDASE 10); prenyltransferase; not balanced as written (MI:C:15/H:26/O:1)
PSY (PHYTOENE SYNTHASE); geranylgeranyl-diphosphate geranylgeranyltransferase (rxn31355): Phytoene => Geranylgeranyl diphosphate. EC 2.5.1.-, 2.5.1.32; KEGG R07916; MetaCyc RXN1F-144; also called 15-trans-phytoene synthase; PSY (PHYTOENE SYNTHASE); geranylgeranyl-diphosphate geranylgeranyltransferase; geranylgeranyl-diphosphate:geranylgeranyl-diphosphate geranylgeranyltransferase; not balanced as written (MI:C:20/H:31/O:-7/P:-2|CI:3); obsolete duplicate of rxn07706
R08609_c (rxn31732): Indoleacetate => ADP + indol. EC 2.5.1.-; not balanced as written (MI:C:-8/H:-11/N:-5/O:-8/P:-2|CI:2)
all-trans-nonaprenyl-diphosphate:homogentisate nonaprenyltransferase (decarboxylating) (rxn31734): CO2 + PPi + 2-Methyl-6-solanyl-1,4-benzoquinol => ADP + Homogentisate + Solanesyl diphosphate. EC 2.5.1.-; not balanced as written (MI:C:-10/H:-11/N:-5/O:-10/P:-2|CI:4)
OPPSYN-RXN.r.plantexp.ALL-TRANS-HEPTAPRENYL-DIPHOSPHATE_OCTAPRENYL-DIPHOSPHATE (rxn31768): Isopentenyldiphosphate + all-trans-Heptaprenyl diphosphate => PPi + Farnesylfarnesylgeraniol. EC 2.5.1.-; KEGG R05611; BiGG HEPTT; also called trans-heptaprenyltranstransferase; obsolete duplicate of rxn12008, rxn31769, rxn37609
OPPSYN-RXN.d.plantexp.ALL-TRANS-HEPTAPRENYL-DIPHOSPHATE_OCTAPRENYL-DIPHOSPHATE (rxn31769): Isopentenyldiphosphate + all-trans-Heptaprenyl diphosphate => PPi + Farnesylfarnesylgeraniol. EC 2.5.1.-; KEGG R05611; BiGG HEPTT; also called trans-heptaprenyltranstransferase; obsolete duplicate of rxn12008, rxn31768, rxn37609
N-hydroxyl-tryptamine oxidoreductase (rxn32170): N-Hydroxyl-tryptamine <=> 2 H+ + 3-Indoleacetaldoxime. EC 2.5.1.-; KEGG R08605; MetaCyc RXN-1406; not balanced as written (CI:2); obsolete duplicate of rxn14001, rxn32173
N-hydroxyl-tryptamine oxidoreductase (rxn32173): N-Hydroxyl-tryptamine <=> 2 H+ + 3-Indoleacetaldoxime. EC 2.5.1.-; KEGG R08605; MetaCyc RXN-1406; not balanced as written (CI:2); obsolete duplicate of rxn14001, rxn32170
ditrans,hexacis-nonaprenyl-diphosphate:isopentenyl-diphosphate (rxn32623): Isopentenyldiphosphate + ditrans,hexacis-Nonaprenyl diphosphate => PPi + all trans Decaprenyl diphosphate. EC 2.5.1.-, 2.5.1.31; KEGG R08753; also called ditrans,hexacis-nonaprenyl-diphosphate:isopentenyl-diphosphate nonaprenylcistransferase; ditrans,hexacis-nonaprenyl-diphosphate:isopentenyl-diphosphatenonaprenylcistransferase; obsolete duplicate of rxn13957
ditrans,pentacis-octaprenyl-diphosphate:isopentenyl-diphosphate (rxn32808): Isopentenyldiphosphate + ditrans,pentacis-Octaprenyl diphosphate => PPi + ditrans,hexacis-Nonaprenyl diphosphate. EC 2.5.1.-, 2.5.1.31; KEGG R08752; also called ditrans,pentacis-octaprenyl-diphosphate:isopentenyl-diphosphate octaprenylcistransferase; ditrans,pentacis-octaprenyl-diphosphate:isopentenyl-diphosphateoctaprenylcistransferase; obsolete duplicate of rxn14011
OPPSYN-RXN.d.chlamyexp.ALL-TRANS-HEPTAPRENYL-DIPHOSPHATE_ALL-TRANS-HEXAPRENYL-DIPHOSPHATE (rxn32813): Isopentenyldiphosphate + all-trans-Hexaprenyl diphosphate => PPi + all-trans-Heptaprenyl diphosphate. EC 2.5.1.-, 2.5.1.30; KEGG R05612; BiGG HEXTT; also called all-trans-heptaprenyl-diphosphate synthase; trans-hexaprenyltranstransferase; obsolete duplicate of rxn03891, rxn32816
all-trans-heptaprenyl-diphosphate synthase (rxn32816): Isopentenyldiphosphate + all-trans-Hexaprenyl diphosphate => PPi + all-trans-Heptaprenyl diphosphate. EC 2.5.1.-, 2.5.1.30; KEGG R05612; BiGG HEXTT; also called trans-hexaprenyltranstransferase; obsolete duplicate of rxn03891, rxn32813
all-trans-hexaprenyl-diphosphate synthase (rxn33038): Isopentenyldiphosphate + pendp => PPi + all-trans-Hexaprenyl diphosphate. EC 2.5.1.-, 2.5.1.33; KEGG R05613; BiGG PPTT, PPTTm; also called trans-pentaprenyltranstransferase; obsolete duplicate of rxn03892, rxn30423, rxn33040
OPPSYN-RXN.d.chlamyexp.ALL-TRANS-HEXAPRENYL-DIPHOSPHATE_ALL-TRANS-PENTAPRENYL-DIPHOSPHATE (rxn33040): Isopentenyldiphosphate + pendp => PPi + all-trans-Hexaprenyl diphosphate. EC 2.5.1.-, 2.5.1.33; KEGG R05613; BiGG PPTT, PPTTm; also called all-trans-hexaprenyl-diphosphate synthase; trans-pentaprenyltranstransferase; obsolete duplicate of rxn03892, rxn30423, rxn33038
ditrans,tetracis-heptaprenyl-diphosphate:isopentenyl-diphosphate (rxn33047): Isopentenyldiphosphate + ditrans,tetracis-Heptaprenyl diphosphate => PPi + ditrans,pentacis-Octaprenyl diphosphate. EC 2.5.1.-, 2.5.1.31; KEGG R08751; also called ditrans,tetracis-heptaprenyl-diphosphate:isopentenyl-diphosphate heptaprenylcistransferase; ditrans,tetracis-heptaprenyl-diphosphate:isopentenyl-diphosphateheptaprenylcistransferase; obsolete duplicate of rxn14040
ditrans,tricis-hexaprenyl-diphosphate:isopentenyl-diphosphate (rxn33320): Isopentenyldiphosphate + ditrans,tricis-Hexaprenyl diphosphate => PPi + ditrans,tetracis-Heptaprenyl diphosphate. EC 2.5.1.-, 2.5.1.31; KEGG R08750; also called ditrans,tricis-hexaprenyl-diphosphate:isopentenyl-diphosphate hexaprenylcistransferase; ditrans,tricis-hexaprenyl-diphosphate:isopentenyl-diphosphatehexaprenylcistransferase; obsolete duplicate of rxn14334
O4-succinyl-L-homoserine:hydrogen sulfide (rxn33354): H2S + O-Succinyl-L-homoserine => Succinate + Homocysteine. EC 2.5.1.-, 2.5.1.48; KEGG R01288; MetaCyc RXN-9384; BiGG SHSL2, SHSL2r; Rhea 27826, 27827, 27828, 27829; also called O-succinyl-L-homoserine succinate-lyase (adding hydrogen sulfide); O-succinylhomoserine lyase (H2S); O-succinylhomoserinelyase-H2S; O4-succinyl-L-homoserine:hydrogen sulfide S-(3-amino-3-carboxypropyl)transferase; obsolete duplicate of rxn05957
ditrans,dicis-pentaprenyl-diphosphate:isopentenyl-diphosphate (rxn33576): Isopentenyldiphosphate + ditrans,dicis-Pentaprenyl diphosphate => PPi + ditrans,tricis-Hexaprenyl diphosphate. EC 2.5.1.-, 2.5.1.31; KEGG R08749; also called ditrans,dicis-pentaprenyl-diphosphate:isopentenyl-diphosphate pentaprenylcistransferase; ditrans,dicis-pentaprenyl-diphosphate:isopentenyl-diphosphatepentaprenylcistransferase; obsolete duplicate of rxn14333
Di-trans-poly-cis-decaprenylcistransferase (rxn33674): Isopentenyldiphosphate + all trans Decaprenyl diphosphate => PPi + Bactoprenyl diphosphate. EC 2.5.1.-, 2.5.1.31; KEGG R07269; also called di-trans,poly-cis-decaprenyl-diphosphate:isopentenyl-diphosphate; di-trans,poly-cis-decaprenyl-diphosphate:isopentenyl-diphosphate undecaprenylcistransferase; undecaprenylcistransferase; obsolete duplicate of rxn05030
CYSPH-RXN (rxn33742): L-Cysteine + O-Phospho-L-homoserine => Phosphate + Cystathionine. EC 2.5.1.-
trans,trans,cis-geranylgeranyl-diphosphate:isopentenyl-diphosphate (rxn33834): Isopentenyldiphosphate + trans,trans,cis-Geranylgeranyl diphosphate => PPi + ditrans,dicis-Pentaprenyl diphosphate. EC 2.5.1.-, 2.5.1.31; KEGG R08748; also called geranylneryl-diphosphate:isopentenyl-diphosphate geranylnerylcistransferase; geranylneryl-diphosphate:isopentenyl-diphosphategeranylnerylcistransferase; trans,trans,cis-geranylgeranyl-diphosphate:isopentenyl-diphosphate geranylgeranylcistransferase; trans,trans,cis-geranylgeranyl-diphosphate:isopentenyl-diphosphategeranylgeranylcistransferase; obsolete duplicate of rxn14061
4OHBENZOATE-OCTAPRENYLTRANSFER-RXN.c (rxn35679): 4-Hydroxybenzoate + Farnesylfarnesylgeraniol => PPi + 3-Octaprenyl-4-hydroxybenzoate. EC 2.5.1.-, 2.5.1.39; KEGG R05615; MetaCyc 4OHBENZOATE-OCTAPRENYLTRANSFER-RXN; BiGG HBZOPT; Rhea 27782, 27783, 27784, 27785; also called Hydroxybenzoate octaprenyltransferase; Hydroxybenzoateoctaprenyltransferase; all-trans-octaprenyl-diphosphate:4-hydroxybenzoate 3-octaprenyltransferase; obsolete duplicate of rxn03893, rxn18965
OPPSYN-RXN.c.plantexp.ALL-TRANS-HEPTAPRENYL-DIPHOSPHATE_OCTAPRENYL-DIPHOSPHATE (rxn37609): Isopentenyldiphosphate + all-trans-Heptaprenyl diphosphate => PPi + Farnesylfarnesylgeraniol. EC 2.5.1.-; KEGG R05611; BiGG HEPTT; also called trans-heptaprenyltranstransferase; obsolete duplicate of rxn12008, rxn31768, rxn31769
OPPSYN-RXN.c.plantexp.OCTAPRENYL-DIPHOSPHATE_SOLANESYL-PYROPHOSPHATE (rxn37610): Isopentenyldiphosphate + Farnesylfarnesylgeraniol => PPi + Solanesyl diphosphate. EC 2.5.1.-, 2.5.1.84, 2.5.1.85; KEGG R07267; also called (E)-octaprenyl-diphosphate:isopentenyl-diphosphate; (E)-octaprenyl-diphosphate:isopentenyl-diphosphate octaprenyltranstransferase; octaprenyltranstransferase; obsolete duplicate of rxn05028, rxn37611, rxn37612